DtxR - Corynebacteriaceae
Corynebacteriaceae, RegPrecise 3

Biological process: Iron homeostasis
Effector: Iron ion, (Fe2+)
Regulator family: DtxR
Regulator type: Transcription factor
Regulation mode: repressor, activator
Genomes: Corynebacterium efficiens YS-314 (19 genes); Corynebacterium glutamicum ATCC 13032 (71 genes); Corynebacterium diphtheriae NCTC 13129 (53 genes); Corynebacterium jeikeium K411 (49 genes); Corynebacterium urealyticum DSM 7109 (26 genes); Corynebacterium aurimucosum ATCC 700975 (37 genes); Corynebacterium amycolatum SK46 (21 genes); Corynebacterium kroppenstedtii DSM 44385 (7 genes)
Most common sites: TTAGGTTATGCTAAGTTAA, ATAGGTTAGCCTACCCTTT, TTAGGTAAGCCTTACCTTT, TTAGCTTAGGTTTACCTAT, TGATGGTAGCCTTACCTAA, ATAGGTAAACCTAAGCTAA

Regulated gene orthologs, most conserved first:
- feuS (Petrobactin ABC transporter, substrate-binding protein): 6 of 8 genomes (CE0881, cg0924, jk1887, cur_0910, cauri_0741, CORAM0001_1939)
- feuB (Petrobactin ABC transporter, permease protein 1): 6 of 8 genomes (CE0882, cg0926, jk1886, cur_0911, cauri_0742, CORAM0001_1938)
- feuC (Petrobactin ABC transporter, permease protein 2): 6 of 8 genomes (CE0883, cg0927, jk1885, cur_0912, cauri_0743, CORAM0001_1937)
- feuA (Petrobactin ABC transporter, ATP-binding protein): 6 of 8 genomes (CE0884, cg0928, jk1884, cur_0913, cauri_0744, CORAM0001_1936)
- hmuT (Heme ABC transporter, substrate-binding protein): 6 of 8 genomes (cg0467, DIP0626, jk0316, cur_1667, cauri_1725, CORAM0001_1805)
- hmuU (Heme ABC transporter, permease protein): 6 of 8 genomes (cg0468, DIP0627, jk0317, cur_1668, cauri_1724, CORAM0001_1804)
- hmuV (Heme ABC transporter, ATP-binding protein): 6 of 8 genomes (cg0469, DIP0628, jk0318, cur_1669, cauri_1723, CORAM0001_1803)
- hmuO (Heme oxygenase (EC 1.14.99.3)): 6 of 8 genomes (cg2445, DIP1669, jk0320, cur_1670, cauri_1721, CORAM0001_1802)
- cg1405 (hypothetical protein): 5 of 8 genomes (CE1346, cg1405, cur_1524, cauri_2060, CORAM0001_1958)
- ftn (Ferritin): 5 of 8 genomes (CE2420, cg2782, DIP1866, cauri_0076, CORAM0001_0900)
- xerC (Tyrosine recombinase): 4 of 8 genomes (CE1917, cg2224, DIP1510, CORAM0001_0780)
- sdhC (Succinate dehydrogenase cytochrome b subunit): 4 of 8 genomes (CE0386, cg0445, DIP0370, cauri_0257)
- sdhA (Succinate dehydrogenase flavoprotein subunit (EC 1.3.99.1)): 4 of 8 genomes (CE0387, cg0446, DIP0371, cauri_0258)
- sdhB (Succinate dehydrogenase iron-sulfur protein (EC 1.3.99.1)): 4 of 8 genomes (CE0388, cg0447, DIP0372, cauri_0259)
- cg0448 (Conserved hypothetical protein): 4 of 8 genomes (CE0389, cg0448, DIP0373, cauri_0260)
- htaA (Predicted membrane protein): 4 of 8 genomes (cg0466, DIP0625, jk0315, cauri_1726)
- fhuB (Fe-siderophores ABC transporter, permease protein 2): 4 of 8 genomes (jk1816, cur_0337, cauri_0724, ckrop_0468)
- fhuC (Fe-siderophores ABC transporter, permease protein 1): 4 of 8 genomes (jk1817, cur_0336, cauri_0723, ckrop_0467)
- fecS (Predicted iron-siderophore ABC transporter, substrate-binding protein): 4 of 8 genomes (jk1809, cur_1555, cauri_0360, ckrop_1798)
- cg0527 (Putative ArsR family regulatory protein): 3 of 8 genomes (CE0466, cg0527, DIP0415)
- cg1070 (Conserved hypothetical protein): 3 of 8 genomes (CE1009, cg1070, DIP0894)
- irp1A (Predicted lipoprotein): 3 of 8 genomes (CE0687, cg0771, CORAM0001_1990)
- irp1B (Predicted iron transporter, permease protein 1): 3 of 8 genomes (CE0686, cg0770, CORAM0001_1991)
- irp1C (Predicted iron transporter, permease protein 2): 3 of 8 genomes (CE0685, cg0769, CORAM0001_1992)
- irp1D (Predicted iron transporter, ATP-binding protein): 3 of 8 genomes (CE0684, cg0768, CORAM0001_1993)
- irp1E (Predicted iron transporter, substrate-binding protein): 3 of 8 genomes (CE0683, cg0767, CORAM0001_1994)
- cg1088 (Predicted multidrug export ABC trasporter, ATP-binding protein 2): 3 of 8 genomes (cg1088, jk1781, cur_0327)
- cg1089 (Predicted multidrug export ABC trasporter, ATP-binding protein 1): 3 of 8 genomes (cg1089, jk1782, cur_0326)
- frgC (Fe-siderophore ABC transporter, permaease protein 1): 3 of 8 genomes (cg0591, DIP1061, cauri_2324)
- frgB (Fe-siderophore ABC transporter, permease protein 2): 3 of 8 genomes (cg0590, DIP1060, cauri_2323)
- frgA (Fe-siderophore ABC transporter, ATP-binding protein): 3 of 8 genomes (cg0589, DIP1059, cauri_2322)
- cbrA (Fe-siderophores ABC transporter, periplasmic protein): 3 of 8 genomes (cg2234, cauri_0722, ckrop_0465)
- sufR (Iron-sulfur cluster biogenesis transcriptional regulator SufR, ArsR family): 3 of 8 genomes (cg1765, DIP1296, jk0985)
- sufB (Iron-sulfur cluster assembly protein SufB): 3 of 8 genomes (cg1764, DIP1295, jk0984)
- sufD (Iron-sulfur cluster assembly protein SufD): 3 of 8 genomes (cg1763, DIP1294, jk0983)
- sufC (Iron-sulfur cluster assembly ATPase protein SufC): 3 of 8 genomes (cg1762, DIP1293, jk0982)
- sufS (Cysteine desulfurase (EC 2.8.1.7), SufS subfamily): 3 of 8 genomes (cg1761, DIP1292, jk0981)
- sufU (Iron-sulfur cluster assembly scaffold protein): 3 of 8 genomes (cg1760, DIP1291, jk0980)
- sufT (Predicted Fe-S cluster assembly protein): 3 of 8 genomes (cg1759, DIP1290, jk0979)
- frgD (Fe-siderophore ABC transporter, substrate-binding protein): 3 of 8 genomes (cg3404, DIP1062, cauri_2325)
- htaC (Predicted membrane protein): 3 of 8 genomes (DIP1519, jk0319, cauri_1722)
- irp6A (Ferrichrome ABC transporter, substrate-binding protein (TC 3.A.1.14.3)): 3 of 8 genomes (DIP0108, jk1983, CORAM0001_0629)
- irp6B (Ferrichrome ABC transporter, permease protein (TC 3.A.1.14.3)): 3 of 8 genomes (DIP0109, jk1984, CORAM0001_0630)
- irp6C (Ferrichrome ABC transporter, ATP-binding protein (TC 3.A.1.14.3)): 3 of 8 genomes (DIP0110, jk1985, CORAM0001_0631)
- fhuA (Fe-siderophores ABC transporter, ATP-binding protein): 3 of 8 genomes (jk1818, cur_0335, ckrop_0466)
- cauri_0716 (Ferrichrome ABC transporter, substrate-binding protein): 3 of 8 genomes (jk1812, cauri_0716, ckrop_1813)
- fecB (Predicted iron-siderophore ABC transporter, permease protein 1): 3 of 8 genomes (jk1808, cur_1554, cauri_0361)
- fecC (Predicted iron-siderophore ABC transporter, permease protein 2): 3 of 8 genomes (jk1807, cur_1553, cauri_0362)
- fecA (Predicted iron-siderophore ABC transporter, substrate-binding protein): 3 of 8 genomes (jk1806, cur_1552, cauri_0363)
- feoA (Ferrous iron transport protein A): 3 of 8 genomes (cur_1149, cauri_0507, CORAM0001_0848)
- feoB (Ferrous iron transport protein B): 3 of 8 genomes (cur_1150, cauri_0506, CORAM0001_0849)
- cg0160 (Predicted membrane protein): 2 of 8 genomes (CE0125, cg0160)
- cg2311 (Predicted methyltransferase (EC 2.1.1.-)): 2 of 8 genomes (cg2311, DIP0762)
- ripA (Iron homeostasis transcription regulator RipA, AraC family): 2 of 8 genomes (cg1120, DIP0922)
- fepB2 (Fe-siderophore ABC transporter, substrate-binding protein): 2 of 8 genomes (cg1418, cauri_0725)
- dps (Iron-binding ferritin-like antioxidant protein / Ferroxidase (EC 1.16.3.1)): 2 of 8 genomes (cg3327, DIP2303)
- cuiA (Predicted iron ABC transporter, substrate-binding protein): 2 of 8 genomes (DIP0582, jk1296)
- cuiB (Predicted iron ABC transporter, permease protein 1): 2 of 8 genomes (DIP0583, jk1295)
- cuiC (Predicted iron ABC transporter, permease protein 2): 2 of 8 genomes (DIP0584, jk1294)
- cuiD (Predicted iron ABC transporter, ATP-binding protein): 2 of 8 genomes (DIP0585, jk1293)
- mbtH (Conserved short polypeptide): 2 of 8 genomes (jk1783, cur_0325)
- pvdA (L-ornithine 5-monooxygenase (EC 1.14.13.59)): 2 of 8 genomes (jk1780, cur_0328)
- pstX (Peptide synthetase): 2 of 8 genomes (jk1779, cur_0329)
- cauri_0788 (Predicted ABC transporter, substrate-binding protein): 2 of 8 genomes (jk0434, cauri_0788)
- cauri_0787 (Predicted ABC transporter, permease protein): 2 of 8 genomes (jk0435, cauri_0787)
- cauri_0786 (Predicted ABC transporter, ATP-binding protein 1): 2 of 8 genomes (jk0436, cauri_0786)
- cauri_0785 (Predicted ABC transporter, ATP-binding protein 2): 2 of 8 genomes (jk0437, cauri_0785)
- cauri_0784 (Predicted ABC transporter, ATP-binding protein 3): 2 of 8 genomes (jk0438, cauri_0784)
- fes (Enterochelin esterase): 2 of 8 genomes (jk1778, cur_0330)
- jk1815 (Conserved hypothetical protein): 2 of 8 genomes (jk1815, ckrop_1822)
- fxbA (Ferric exochelin biosynthesis protein): 2 of 8 genomes (jk1777, cur_0331)
- ceuA (Fe-siderophore ABC transporter, substrate-binding protein): 2 of 8 genomes (jk1776, cur_0332)
- cysJ (Ferredoxin--NADP(+) reductase, actinobacterial (eukaryote-like) type (EC 1.18.1.2)): 1 of 8 genomes (cg3119)
- cg2796 (Hypothetical protein): 1 of 8 genomes (cg2796)
- cg2797 (Hypothetical protein): 1 of 8 genomes (cg2797)
- cg3156 (Hypothetical protein): 1 of 8 genomes (cg3156)
- cg1642 (Siderophore-interacting protein): 1 of 8 genomes (cg1642)
- cg0955 (Predicted secreted protein): 1 of 8 genomes (cg0955)
- hrrA (Transcriptional regulator HrrA, LuxR family): 1 of 8 genomes (cg3247)
- cg3394 (Predicted secreted protein): 1 of 8 genomes (cg3394)
- cysI (Ferredoxin--sulfite reductase, actinobacterial type (EC 1.8.7.1)): 1 of 8 genomes (cg3118)
- cysX (Ferredoxin-like protein involved in electron transfer): 1 of 8 genomes (cg3117)
- cysH (Adenylyl-sulfate reductase [thioredoxin] (EC 1.8.4.10)): 1 of 8 genomes (cg3116)
- cysD (Sulfate adenylyltransferase subunit 2 (EC 2.7.7.4)): 1 of 8 genomes (cg3115)
- cysN (Sulfate adenylyltransferase subunit 1 (EC 2.7.7.4)): 1 of 8 genomes (cg3114)
- cysY (Sirohydrochlorin cobaltochelatase (EC 4.99.1.3)): 1 of 8 genomes (cg3113)
- cysZ (Sulfate transporter, CysZ-type): 1 of 8 genomes (cg3112)
- fepB1 (Predicted Fe-siderophore ABC transporter, substrate-binding protein): 1 of 8 genomes (cg0405)
- cg0470 (Hypothetical protein): 1 of 8 genomes (cg0470)
- cg0471 (Hypothetical protein): 1 of 8 genomes (cg0471)
- cg1520 (putative secreted protein): 1 of 8 genomes (cg1930)
- cg1931 (Predicted secreted protein): 1 of 8 genomes (cg1931)
- cg0922 (Predicted Fe-siderophore ABC transporter, substrate-binding protein): 1 of 8 genomes (cg0922)
- cg0921 (Siderophore-interacting protein): 1 of 8 genomes (cg0921)
- cg3082 (Predicted transcriptional regulator, ArsR family): 1 of 8 genomes (cg3082)
- cg3083 (Predicted Co/Zn/Cd cation transporter): 1 of 8 genomes (cg3083)
- cglIM (Modification methylase): 1 of 8 genomes (cg1996)
- cglIR (Type II restriction endonuclease): 1 of 8 genomes (cg1997)
- cglIIR (Restriction endonuclease CGLIIR protein): 1 of 8 genomes (cg1998)
- chtA (Predicted membrane protein): 1 of 8 genomes (DIP0523)
- chtB (Predicted membrane protein): 1 of 8 genomes (DIP0522)
- adhA (Zn-dependent alcohol dehydrogenase( EC:1.1.1.1 )): 1 of 8 genomes (DIP2114)
- irp4 (Hypothetical protein DUF454): 1 of 8 genomes (DIP2356)
- panC (Pantoate-beta-alanine ligase): 1 of 8 genomes (DIP2357)
- cuiE (Predicted siderophore biosynthesis related protein): 1 of 8 genomes (DIP0586)
- cuiF (Predicted membrane protein): 1 of 8 genomes (DIP0587)
- cuiG (Predicted membrane protein): 1 of 8 genomes (DIP0588)
- secY (Preprotein translocase secY subunit (TC 3.A.5.1.1)): 1 of 8 genomes (DIP0540)
- adk (Adenylate kinase (EC 2.7.4.3)): 1 of 8 genomes (DIP0541)
- tox (Diphtheria toxin (NAD(+)--diphthamide ADP- ribosyltransferase) (EC 2.4.2.36)): 1 of 8 genomes (DIP0222)
- piuB (Predicted iron-uptake protein): 1 of 8 genomes (DIP0124)
- sidA (Nonribosomal peptide synthase): 1 of 8 genomes (DIP2161)
- sidB (Polyketide synthase): 1 of 8 genomes (DIP2160)
- cdtP (Predicted ABC transporter, ATP-binding and permease proteins): 1 of 8 genomes (DIP2159)
- cdtQ (Predicted ABC transporter, ATP-binding and permease proteins): 1 of 8 genomes (DIP2158)
